NHEJ1
Type: protein
Organism: Homo sapiens
Identifier: Q9H9Q4
Protein name: Non-homologous end-joining factor 1

Curated causal relations that act on it:
- AKT1 (RAC-alpha serine/threonine-protein kinase) destabilizes NHEJ1 by phosphorylation at Thr181 (LIRDRLKtEPFEENS).
  Evidence (PMID 25661488; Homo sapiens, HeLa cell): Akt1 phosphorylates XLF at T181 Here, we report that Akt phosphorylates XLF at Thr181 to trigger its dissociation from the DNA ligase IV/XRCC4 complex, and promotes its interaction with 14-3-3β leading to XLF cytoplasmic retention, where cytosolic XLF is subsequently degraded by SCF(β-TRCP) in a CKI-dependent manner.
- SCF-betaTRCP (complex: SKP1, CUL1, BTRC) destabilizes NHEJ1 by ubiquitination at Thr181 (LIRDRLKtEPFEENS).
  Evidence (PMID 25661488; Homo sapiens, HeLa cell): Here we report that Akt phosphorylates XLF (XRCC4 like factor, also called NHEJ1) at T181, to dissociate XLF from the XRCC4 (X-ray repair cross-complementing protein 4)/DNA ligase IV (LIG4) complex and subsequently triggers XLF cytoplasmic translocation, leading to XLF ubiquitination by SCFβ-TRCP in a CKI-dependent manner.
- ATM (Serine-protein kinase ATM) acts, with unknown effect, on NHEJ1 by phosphorylation at Ser251 (ASLQGIDsQCVNQPE).
  Evidence (PMID 18644470; Homo sapiens): Here, we have identified two major in vitro dna-pk phosphorylation sites in the c-terminal region of xlf, serines 245 and 251. We show that these represent the major phosphorylation sites in xlf in vivo and that serine 245 is phosphorylated in vivo by dna-pk, while serine 251 is phosphorylated by ataxia-telangiectasia mutated (atm).
- PRKDC (DNA-dependent protein kinase catalytic subunit) acts, with unknown effect, on NHEJ1 by phosphorylation at Ser245 (PHTSNSAsLQGIDSQ).
  Evidence (PMID 18644470; Homo sapiens): Here, we have identified two major in vitro dna-pk phosphorylation sites in the c-terminal region of xlf, serines 245 and 251. We show that these represent the major phosphorylation sites in xlf in vivo and that serine 245 is phosphorylated in vivo by dna-pk, while serine 251 is phosphorylated by ataxia-telangiectasia mutated (atm).